SynGO synapse annotation of Dbn1
GO-CAM causal activity model. Organism: Mus musculus.
Rationale: This paper shows the ultrastructural localization of drebrin A primarily in dendritic spines, as visualized by horseradish peroxidase/diaminobenzidine (HRP/DAB) staining (Figure 1). The localization was highest in the spine cytoplasm (~56%), with smaller fractions in or at the PSD (~25%), and at the plasma membrane (~15%) (Figure 3).. Experimental description: from M&M: "C57BL mice were purchased from Charles River (Tsukuba, Japan) and bred and housed"
Gene products: Dbn1

Annotated activities:
1. activity of Dbn1 [PMID 17559090]
   occurs in: postsynaptic cytosol (part of glutamatergic synapse (part of cerebral cortex)) [PMID 17559090]